shensongyangxin
Mus musculus, Comparative Toxicogenomics Database, MeSH C530959

Effects on cell and tissue processes:
- NG-Nitroarginine Methyl Ester inhibits the reaction [shensongyangxin inhibits the reaction [[LEPR protein affects the susceptibility to Isoproterenol] which affects regulation of heart rate]], in Heart (PMID 36776448)
- shensongyangxin inhibits the reaction [[LEPR protein affects the susceptibility to Isoproterenol] which affects regulation of heart rate], in Heart (PMID 36776448)
